Delta3-Delta2-enoyl-CoA isomerase
KEGG ortholog K18880
Symbol: ECI3, HCD1
EC: 5.3.3.8

## Reactions catalysed
* cis,cis-3,6-Dodecadienoyl-CoA <=> trans,cis-Lauro-2,6-dienoyl-CoA (R04756)

## Pathways
* Fatty acid degradation (map00071)
* Plant-pathogen interaction (map04626)

## Functional classification
* Enzymes > 5. Isomerases > 5.3  Intramolecular oxidoreductases > 5.3.3  Transposing C=C bonds > 5.3.3.8  Delta3-Delta2-enoyl-CoA isomerase

## Genes in model organisms
* Arabidopsis thaliana (thale cress): HCD1

## Cross-references
* GO: 0004165

## References
* Goepfert S et al. Peroxisomal Delta(3),Delta(2)-enoyl CoA isomerases and evolution of cytosolic paralogues in embryophytes. Plant J 56:728-42 (2008) doi:10.1111/j.1365-313X.2008.03635.x
